Target: POLRMT
Organism: Homo sapiens
Identifier: O00411
Protein name: DNA-directed RNA polymerase, mitochondrial

Regulation collected from pathway and interaction resources:
1. AR (Androgen receptor) regulates transcription of POLRMT [HTRIdb; PMID 20610535]
2. Binding partners, no direction known: MRPL12 [HINT, IntAct; PMID 22003127, 33961781]; NFKBIA [IntAct, SPIKE; PMID 14743216, 17145710]; TFB2M [HINT, HPRD; PMID 12068295, 21278163, 22003127, 29149603]

Intercellular roles and location: intracellular